Reaction: S-adenosyl-L-homocysteine (MNXM1102167) + N-Acetyl-S-trans-geranyl-L-cysteine methyl ester (MNXM168495) = (S)-S-adenosyl-L-methionine (MNXM1363766) + N-Acetyl-S-trans-geranyl-L-cysteine (MNXM168494)
Not balanced or not checked.
Compounds:
- S-adenosyl-L-homocysteine (MNXM1102167; chebi:57856), C14H20N6O5S, charge 0, SMILES NC1=NC=NC2=C1N=CN2[C@@H]1O[C@H](CSCC[C@H]([NH3+])C(=O)[O-])[C@@H](O)[C@H]1O
- N-Acetyl-S-trans-geranyl-L-cysteine methyl ester (MNXM168495; sabiorkM:27590)
- (S)-S-adenosyl-L-methionine (MNXM1363766; chebi:142094), C15H23N6O5S, charge 1, SMILES C[S@@+](CC[C@H]([NH3+])C(=O)[O-])C[C@H]1O[C@@H](N2C=NC3=C2N=CN=C3N)[C@H](O)[C@@H]1O
- N-Acetyl-S-trans-geranyl-L-cysteine (MNXM168494; sabiorkM:27591), C15H25NO3S, charge 0, SMILES CC(C)=CCC/C(C)=C/CSC[C@H](N=C(C)O)C(=O)O

The same reaction in each source database:
- SABIO-RK: S-Adenosyl-L-methionine + N-Acetyl-S-trans-geranyl-L-cysteine = S-Adenosyl-L-homocysteine + N-Acetyl-S-trans-geranyl-L-cysteine methyl ester

Names: protein-S-isoprenylcysteine O-methyltransferase
EC numbers: 2.1.1.100 (protein-S-isoprenylcysteine O-methyltransferase)
Source identifiers: SABIO-RK 12336
MetaNetX MNXR131240
